Glycerophospholipid metabolism in Xanthomonas campestris pv. campestris (strain ATCC 33913 / DSM 3586 / NCPPB 528 / LMG 568 / P 25)

Class: Membrane lipid metabolism

Member: Glycerol-3-phosphate dehydrogenase [NAD(P)+], gene gpsA (XCC0204), UniProt Q8PDY0, EC 1.1.1.94
  dihydroxyacetone phosphate + NADH + H(+) => sn-glycerol 3-phosphate + NAD(+) [RHEA:11092]
  dihydroxyacetone phosphate + NADPH + H(+) => sn-glycerol 3-phosphate + NADP(+) [RHEA:11096]
  Location: Cytoplasm
  Evidence for the pathway: by sequence model
